Organism: Mus musculus
Source: TRRUST v2
Content: regulatory links found by sentence-based text mining and checked by hand

Activated targets (23):
- Gys2 (glycogen synthase 2): PMID 17437057
- Ucp2 (uncoupling protein 2 (mitochondrial, proton carrier)): PMID 19710929
- Pxmp4 (peroxisomal membrane protein 4): PMID 19710929
- Gsk3b (glycogen synthase kinase 3 beta): PMID 15716483
- Ucp3 (uncoupling protein 3 (mitochondrial, proton carrier)): PMID 11259402, 16857752, 24391766, 10342807
- Angptl4 (angiopoietin-like 4): PMID 15190076
- Nfkbia (nuclear factor of kappa light polypeptide gene enhancer in B cells inhibitor, alpha): PMID 14976045, 19438714
- Abcd4 (ATP-binding cassette, sub-family D member 4): PMID 12381268
- Slc27a1 (solute carrier family 27 (fatty acid transporter), member 1): PMID 9933587
- Aldh3a2 (aldehyde dehydrogenase family 3, subfamily A2): PMID 20032461
- Serpine1 (serine (or cysteine) peptidase inhibitor, clade E, member 1): PMID 20400680
- Cdkn2a (cyclin dependent kinase inhibitor 2A): PMID 16239970
- Trib3 (tribbles pseudokinase 3): PMID 15107844
- Lpl (lipoprotein lipase): PMID 10634806
- Cidea (cell death-inducing DNA fragmentation factor, alpha subunit-like effector A): PMID 17462989
- Fbp2 (fructose bisphosphatase 2): PMID 19710929
- Akr1c18 (aldo-keto reductase family 1, member C18): PMID 20032461
- Bcl2 (B cell leukemia/lymphoma 2): PMID 17965419
- Serpine2 (serine (or cysteine) peptidase inhibitor, clade E, member 2): PMID 20400680
- Lgals4 (lectin, galactose binding, soluble 4): PMID 19710929
- Cd36 (CD36 molecule): PMID 19710929
- Cyp7a1 (cytochrome P450, family 7, subfamily a, polypeptide 1): PMID 12117567, 10777541
- Slc25a20 (solute carrier family 25 (mitochondrial carnitine/acylcarnitine translocase), member 20): PMID 19577614

Repressed targets (7):
- Cebpb (CCAAT/enhancer binding protein beta): PMID 14764586
- Il6st (interleukin 6 signal transducer): PMID 14764586
- Cebpa (CCAAT/enhancer binding protein alpha): PMID 14764586
- Spp1 (secreted phosphoprotein 1): PMID 17360982
- Cebpd (CCAAT/enhancer binding protein delta): PMID 14764586
- Tbx21 (T-box 21): PMID 12816998
- Il6ra (interleukin 6 receptor, alpha): PMID 14764586

Targets, direction not stated (16):
- Pex11a (peroxisomal biogenesis factor 11 alpha): PMID 16534556
- Fabp1 (fatty acid binding protein 1, liver): PMID 12479582
- Rare2 (retinoic acid response element 2): PMID 16713227
- Nr1i2 (nuclear receptor subfamily 1, group I, member 2): PMID 21933665
- Slc15a1 (solute carrier family 15 (oligopeptide transporter), member 1): PMID 16751172, 25016014
- Fabp4 (fatty acid binding protein 4, adipocyte): PMID 19717768
- Retsat (retinol saturase (all trans retinol 13,14 reductase)): PMID 18289917
- Mpo (myeloperoxidase): PMID 16956579
- Pdk4 (pyruvate dehydrogenase kinase, isoenzyme 4): PMID 18566121
- Ptgs2 (prostaglandin-endoperoxide synthase 2): PMID 20583136
- Stat5a (signal transducer and activator of transcription 5A): PMID 21542777
- Mmp12 (matrix metallopeptidase 12): PMID 18823978
- Acot1 (acyl-CoA thioesterase 1): PMID 17485727
- Cpt1a (carnitine palmitoyltransferase 1a, liver): PMID 18566121
- Rare1 (retinoic acid response element 1): PMID 16713227
- Il6 (interleukin 6): PMID 15001458

Transcription factor: Ppara (peroxisome proliferator activated receptor alpha)
